Pathway figure: Antitumor Activity of Berberine by Activating Autophagy and Apoptosis in CAL-62 and BHT-101 Anaplastic Thyroid Carcinoma Cell Lines
Paper: Antitumor Activity of Berberine by Activating Autophagy and Apoptosis in CAL-62 and BHT-101 Anaplastic Thyroid Carcinoma Cell Lines. Xiang-Zhe Shi, et al. Drug Des Devel Ther. 2023;17:1889-1906. PMC10312214, F8

Caption: Schematic diagram illustrating the potential pathway associated with BER-induced apoptosis and autophagy. BER promotes the downregulation of PI3K/AKT/mTOR signaling and the upregulation of ROS-mediated cell dysfunction, ultimately resulting in autophagic cell death.
